Pathway figure: DEGs that are located in the neighborhood (putative cis-targets) of DELs and that are associated with Notch signaling pathway and stress granule formation
Paper: Correlation in Expression between LTR Retrotransposons and Potential Host Cis-Targets during Infection of Antherea pernyi with ApNPV Baculovirus. Min Feng, et al. Viruses. 2019 May;11(5):421. PMC6563192, F7
Possible Homo sapiens genes, matched automatically to the figure's text: NUMB, HES1, NCSTN, EIF2A, HES5

Caption: DEGs that are located in the neighborhood (putative cis-targets) of DELs and that are associated with Notch signaling pathway and stress granule formation. (A) Some DEGs including Numb, Deltex, CBP, Epsin-2 and lysine-specific demethylase lid (lsdl) that are associated with Notch signaling are increased in expression during ApNPV infection. As also shown in , epsin-2 (evm.TU.AY_261.18) and lysine-specific demethylase lid (XLOC_008622) are considered as putative cis-targets of AY_261_133645_148170 and AY_225_415711_427236, respectively, in A. pernyi. Therefore, we speculate that AY-261 and AY-225 might participate in the regulation of the Notch signaling pathway by regulating the expression of epsin-2 and lysine-specific demethylase lid by a mechanism in cis. (B) Stress granule formation can occur as a result of eIF2α phosphorylation caused by eIF2a kinase. eIF2a kinase expression was activated during ApNPV infection in A. pernyi. Ataxin-2-like protein, a neighboring gene and potential cis-target of AY_545, is a component of stress granules and could possibly function as a regulator of stress granules during ApNPV infection. (C) Heat map of the relative expression of epsin-2, lsdl, Numb, Deltex, CBP, ataxin-2-like protein and eIF2a kinase in ApNPV-infected A. pernyi compared with uninfected controls.
